D-apionate (cpd46675) in ModelSEED biochemistry

formula C5H9O6, charge -1, mass 165.122; SMILES O=C([O-])C(O)C(O)(CO)CO; InChIKey WCFGGAKDAXZIAM-UHFFFAOYSA-M

MetaCyc CPD-22559

Formed in:
- H2O + D-apionolactone => H+ + D-apionate (rxn60352)
Consumed in:
- NAD + D-apionate <=> NADH + H+ + 3-oxoisoapionate (rxn57552)